Relations of Homo sapiens prostaglandin H3 in Recon X, through Pathway Commons
Pathway Commons derived these pairs by rule from the database's reactions. Any PMIDs belong to those reactions, and may not test the pair.

prostaglandin H3 is produced from prostaglandin E3 [PMID 12234478].
prostaglandin H3 is used to produce prostaglandin E3 [PMID 12234478].